CYP-mediated ROS formation (cancer)
KEGG network variation map nt06251, Homo sapiens
Category: Disease view; Cancer signaling

Members:
  4-Aminobiphenyl to CYP-mediated metabolism (N01396): 4-ABP -- CYP1A2 -> C03622 -> Cu -> Superoxide
  4-Aminobiphenyl to CYP-mediated metabolism (N01397): 4-ABP -- CYP1A2 -> C03622 -> C20319 -> Superoxide
  Pentachlorophenol to CYP-mediated metabolism (N01398): PCP -- CYP1A2 -> TCHQ -> Superoxide
  Benzene to CYP-mediated metabolism (N01399): BZ -- (CYP2E1,CYP2F1) -> C01782 -> Phenol -- CYP2E1 -> HQ -> Cu -> Superoxide
  Benzene to CYP-mediated metabolism (N01400): BZ -- (CYP2E1,CYP2F1) -> C01782 -> Phenol -- CYP2E1 -> HQ -> C02389 -> Superoxide
  Benzo[a]pyrenre to CYP-mediated metabolism (N01401): B[a]P -- (CYP1A1,CYP1B1) >> EH >> AKR -> C22355 -> Semiquinone -> Superoxide
  17beta-estradiol to CYP-mediated metabolism (N01404): E2 -- CYP1A1 >> LPO -> C05309 -> Superoxide
  17beta-estradiol to CYP-mediated metabolism (N01405): E2 -- CYP1B1 >> LPO -> C05309 -> Superoxide
  Ethanol to CYP-mediated metabolism (N01406): Ethanol -- CYP2E1 -> (superoxide,OH,H2O2)
